An EZH2-dependent transcriptional complex promotes aberrant epithelial remodelling after injury.
Source: Biofactoid, through Pathway Commons. Organism: Homo sapiens.
Genes (2): EZH2, MAP3K7
The pairs below are inferred automatically from reactions and complexes. Any citations are for those, not for the pair itself.

Network:
- MAP3K7 controls phosphorylation of EZH2.